Organism: Homo sapiens
Source: miRTarBase
Content: experimentally tested microRNA to target interactions; genes are those of the organism named

Weak evidence from HITS-CLIP, PMID 19536157 (2):
CENPH, RAD18

Weak evidence from HITS-CLIP, PMID 21572407 (1):
- MRPS10 (mitochondrial ribosomal protein S10)

Weak evidence from HITS-CLIP, PMID 23313552 (4):
- HIF1A (hypoxia inducible factor 1 subunit alpha)
- TVP23C (trans-golgi network vesicle protein 23 homolog C)
- NUDT7 (nudix hydrolase 7)
- LHX4 (LIM homeobox 4)

Weak evidence from HITS-CLIP, PMID 23824327 (11):
- AVPR1A (arginine vasopressin receptor 1A)
- GK5 (glycerol kinase 5)
- KRT74 (keratin 74)
- LGALSL (galectin like)
- MYBPC1 (myosin binding protein C1)
- NPTX1 (neuronal pentraxin 1)
- PLEKHA8 (pleckstrin homology domain containing A8)
- POLR3F (RNA polymerase III subunit F)
- PTK6 (protein tyrosine kinase 6)
- ZNF486 (zinc finger protein 486)
- ZNF831 (zinc finger protein 831)

Weak evidence from HITS-CLIP, PMID 27418678 (1):
LRTM1

Weak evidence from HITS-CLIP, PMID 28735896 (1):
DPY19L3

Weak evidence from PAR-CLIP, PMID 20371350 (8):
LZIC, REPS1, NHS, SPRTN, LRRC58, REV3L, BTF3L4, SNRPD3

Weak evidence from PAR-CLIP, PMID 21572407 (12):
PLEKHA1, QSER1, TRPC3, FYTTD1, HOXA9, CDC27, PAFAH1B2, MB21D2, CITED2, INCENP, PNISR, GPC4

Weak evidence from PAR-CLIP, PMID 22012620 (4):
CLPB, RLIM, SMU1, THUMPD3

Weak evidence from PAR-CLIP, PMID 22100165 (3):
- CTNNA3 (catenin alpha 3)
- RASA2 (RAS p21 protein activator 2)
- ZNRF2 (zinc and ring finger 2)

Weak evidence from PAR-CLIP, PMID 22291592 (1):
TMTC2

Weak evidence from PAR-CLIP, PMID 23446348 (7):
UBE2N RAP1A ZFHX3 MC2R LAPTM4B SHOX2 LRRC55

Weak evidence from PAR-CLIP, PMID 23592263 (11):
- BBX (BBX high mobility group box domain containing)
- ANKEF1 (ankyrin repeat and EF-hand domain containing 1)
- MDM2 (MDM2 proto-oncogene)
- PRR14L (proline rich 14 like)
- KCTD5 (potassium channel tetramerization domain containing 5)
- KLHL28 (kelch like family member 28)
- POFUT3 (protein O-fucosyltransferase 3)
- CD4 (CD4 molecule)
- RGMB (repulsive guidance molecule BMP co-receptor b)
- RAP1GDS1 (Rap1 GTPase-GDP dissociation stimulator 1)
- SOX4 (SRY-box transcription factor 4)

Weak evidence from PAR-CLIP, PMID 24398324 (1):
EVI5

Weak evidence from PAR-CLIP, PMID 26701625 (3):
GABRQ EIF2S3 NFE2L1

Weak evidence from PAR-CLIP, PMID 27292025 (12):
- EPCIP-AS1 (EPCIP antisense RNA 1)
- MRTO4 (MRT4 homolog, ribosome maturation factor)
- QPCTL (glutaminyl-peptide cyclotransferase like)
- SLC28A1 (solute carrier family 28 member 1)
- LOX (lysyl oxidase)
- P2RY10 (P2Y receptor family member 10)
- C1GALT1C1 (C1GALT1 specific chaperone 1)
- CD9 (CD9 molecule)
- CTH (cystathionine gamma-lyase)
- SLC48A1 (solute carrier family 48 member 1)
- RMDN1 (regulator of microtubule dynamics 1)
- MDM4 (MDM4 regulator of p53)

microRNA: hsa-miR-4470
